MNXR181888: aldehyde dehydrogenase [NAD(P)+]

Reaction: NADH + all-cis-8,11,14,17-icosatetraenoic acid = abieta-7,13-dien-18-al + NAD(+) + H2O
Not balanced or not checked.
Compounds:
- NADH (MNXM10; chebi:57945), C21H27N7O14P2, charge -2, SMILES NC(=O)C1=CN([C@@H]2O[C@H](COP(=O)([O-])OP(=O)([O-])OC[C@H]3O[C@@H](N4C=NC5=C4N=CN=C5N)[C@H](O)[C@@H]3O)[C@@H](O)[C@H]2O)C=CC1
- all-cis-8,11,14,17-icosatetraenoic acid (MNXM8573; chebi:71488), C20H32O2, charge 0, SMILES CC/C=C\C/C=C\C/C=C\C/C=C\CCCCCCC(=O)O
- abieta-7,13-dien-18-al (MNXM490943; chebi:29509), C20H30O, charge 0, SMILES CC(C)C1=CC2=CC[C@@H]3[C@](C)(CCC[C@@]3(C)C=O)[C@H]2CC1
- NAD(+) (MNXM8; chebi:57540), C21H26N7O14P2, charge -1, SMILES NC(=O)C1=CC=C[N+]([C@@H]2O[C@H](COP(=O)([O-])OP(=O)([O-])OC[C@H]3O[C@@H](N4C=NC5=C4N=CN=C5N)[C@H](O)[C@@H]3O)[C@@H](O)[C@H]2O)=C1
- H2O (WATER; mnx:WATER), H2O, charge 0, SMILES [H]O[H]
EC numbers: 1.2.1.5 (aldehyde dehydrogenase [NAD(P)(+)])

The same reaction in each source database:
- ModelSEED rxn36577 (aldehyde dehydrogenase [NAD(P)+]; ALDEHYDE-DEHYDROGENASE-NADORNOP+-RXN.c.metaexp.CPD-8121_CPD-8693_NAD_NADH; ALDH; aldehyde:NAD(P)+ oxidoreductase): H2O + NAD + Abietal = NADH + eicosatetraenoate
